Regulon: L10_leader regulon
Species: Vibrio fischeri ES114
Database: RegPrecise 3
Biological process: Ribosome biogenesis
Regulator family: RF00557
Regulog: L10_leader - Vibrionales
Regulator type: RNA regulatory element
Size: 2 genes in 1 operons
Method: comparative genomics reconstruction; positions are relative to the first gene's start codon

Regulated operons:
- rplJ-rplL. Element: TTTAATTAGGAAGTC... at -288 (score 24.2). Genes: rplJ (VF_2416): LSU ribosomal protein L10p (P0); rplL (VF_2415): LSU ribosomal protein L7/L12 (P1/P2).
